Transcription factor: HMGA2 (high mobility group AT-hook 2)
Species: Homo sapiens
Database: CollecTRI
Content: signed transcription factor to target gene interactions collected from curated and text-mined resources

Activated targets (13):
- COL11A2 (collagen type XI alpha 2 chain): TRRUST; PMID 16375854
- SOX2 (SRY-box transcription factor 2): ExTRI, NTNU curated; PMID 24332177
- LY6E (lymphocyte antigen 6 family member E): ExTRI, NTNU curated; PMID 10395674
- FOSL1 (FOS like 1, AP-1 transcription factor subunit): GEREDB; PMID 9311991, 9690519
- TWIST1 (twist family bHLH transcription factor 1): ExTRI, NTNU curated; PMID 22241470
- SNAI1 (snail family transcriptional repressor 1): ExTRI, NTNU curated, TRRUST; PMID 18832382, 19179606, 22241470
- RHO (rhodopsin): ExTRI, GEREDB, NTNU curated; PMID 15755872
- JUNB (JunB proto-oncogene, AP-1 transcription factor subunit): GEREDB; PMID 9690519
- CCNA2 (cyclin A2): ExTRI, SIGNOR; PMID 14645522, 17005673, 17324944, 21566082
- CCNB2 (cyclin B2): TFactS; PMID 19223528
- POU1F1 (POU class 1 homeobox 1): TRRUST; PMID 22199144
- CDH1 (cadherin 1): ExTRI, TRRUST; PMID 19179606
- IL11 (interleukin 11): CytReg; PMID 26964871

Repressed targets (3):
- CDKN2A (cyclin dependent kinase inhibitor 2A): GEREDB; PMID 18957199, 20074583
- MIA (MIA SH3 domain containing): TFactS; PMID 17914116
- SCNN1A (sodium channel epithelial 1 subunit alpha): ExTRI, SIGNOR; PMID 11390395

Targets with no sign in the literature, counted as activated by default (27):
- ACTG2 (actin gamma 2, smooth muscle): ExTRI; PMID 20395557
- IGF1 (insulin like growth factor 1): ExTRI; PMID 18212049
- HLA-DRA (major histocompatibility complex, class II, DR alpha): ExTRI; PMID 7629508
- IGFBP4 (insulin like growth factor binding protein 4): ExTRI; PMID 18212049
- NKX2-5 (NK2 homeobox 5): ExTRI; PMID 18425117
- AQP5 (aquaporin 5): ExTRI; PMID 17305714
- LIN28A (lin-28 RNA binding posttranscriptional regulator A): ExTRI; PMID 23318420
- SELE (selectin E): ExTRI; PMID 7520524, 7523851, 7542214
- VIM (vimentin): ExTRI; PMID 20395557
- LOX (lysyl oxidase): ExTRI; PMID 23975428
- FZD2 (frizzled class receptor 2): ExTRI; PMID 24661562
- AKT1 (AKT serine/threonine kinase 1): ExTRI; PMID 12730683
- DBI (diazepam binding inhibitor, acyl-CoA binding protein): ExTRI; PMID 15611101
- IGF2BP2 (insulin like growth factor 2 mRNA binding protein 2): ExTRI, TRRUST; PMID 15225648, 17426251, 22513850
- PLG (plasminogen): ExTRI; PMID 21566082
- KRAS (KRas proto-oncogene, GTPase): ExTRI; PMID 11390395
- JUN (Jun proto-oncogene, AP-1 transcription factor subunit): ExTRI; PMID 8404652
- TSC2 (TSC complex subunit 2): GEREDB; PMID 12097287
- CCNG1 (cyclin G1): ExTRI; PMID 12730683
- PTGS2 (prostaglandin-endoperoxide synthase 2): ExTRI; PMID 10942208
- ZFHX3 (zinc finger homeobox 3): ExTRI; PMID 23159610
- TERT (telomerase reverse transcriptase): ExTRI; PMID 21536653
- KLF5 (KLF transcription factor 5): ExTRI; PMID 21566082
- HMGA2 (high mobility group AT-hook 2): ExTRI; PMID 18505920, 23625920
- CDC73 (cell division cycle 73): ExTRI; PMID 18212049
- IGF2 (insulin like growth factor 2): ExTRI; PMID 18212049
- ERCC1 (ERCC excision repair 1, endonuclease non-catalytic subunit): ExTRI; PMID 14627817
